Ganglioside GA1(d20:0)
======================

SwissLipids class SLM:000758354.
Synonyms: beta-D-galactosyl-(1->3)-N-acetyl-beta-D-galactosaminyl-(1->4)-beta-D-galactosyl-(1->4)-beta-D-glucosyl-(1<->1')-ceramide(d20:0)
Parent class: Ganglioside GA1
Formula: C47H85N2O23R
SMILES: O[C@H]1[C@H](O[C@@H](O[C@@H]2[C@H]([C@H](O[C@@H]3[C@H](O)[C@H]([C@H](O[C@@H]4[C@H](O[C@@H](OC[C@@H]([C@@H](CCCCCCCCCCCCCCCCC)O)NC(=O)*)[C@@H]([C@H]4O)O)CO)O[C@@H]3CO)O)O[C@H](CO)[C@@H]2O)NC(C)=O)[C@@H]([C@H]1O)O)CO
ChEBI: CHEBI:141622
Lipid structures in the class: 85